Organism: Streptococcus pneumoniae (strain ATCC 700669 / Spain 23F-1)

Sub-pathway: D-alanine from L-alanine
Step 1 of 1: Alanine racemase, gene alr (SPN23F16970), UniProt B8ZMG1, EC 5.1.1.1
  L-alanine = D-alanine [RHEA:20249]
  Cofactors: pyridoxal 5'-phosphate
  Function: Catalyzes the interconversion of L-alanine and D-alanine. May also act on other amino acids.
  Evidence for the pathway: by sequence model

Pathway: D-alanine biosynthesis (amino-acid biosynthesis) in Streptococcus pneumoniae (strain ATCC 700669 / Spain 23F-1).
